Target: PROZ
Organism: Homo sapiens
Identifier: P22891
Protein name: Vitamin K-dependent protein Z

Regulation collected from pathway and interaction resources:
- GGCX (Vitamin K-dependent gamma-carboxylase) activates PROZ [SIGNOR; PMID 28125048]
- HNF4A (Hepatocyte nuclear factor 4-alpha) acts on PROZ [SPIKE; PMID 17958743]
- HNF4A (Hepatocyte nuclear factor 4-alpha) induces transcription of PROZ [ExTRI, PAZAR, TFe, DoRothEA confidence A; PMID 17958743]
- Binding partners, no direction known: SERPINA10 [HINT, IntAct; PMID 19528533, 20427285]

Intercellular roles and location: ecm, extracellular, intracellular, secreted
SIGNOR pathways: Vitamin-K cycle